Relations of Homo sapiens WDR26 in Comparative Toxicogenomics Database, through Pathway Commons
Pathway Commons computed the links between genes from records about chemicals. Many just mean that two genes share a chemical or a treatment in the cited papers.

WDR26 has its expression controlled by INS [PMID 28628672].
WDR26 has its state changed by OGA.
WDR26 is affected by 14-Deoxy-11,12-didehydroandrographolide [PMID 22101062]; 3-isobutyl-1-methyl-7H-xanthine [PMID 28628672]; 3-methylcholanthrene [PMID 20348232]; Arsenic [PMID 18414638, 25304211]; CGP 52608 [PMID 28238834]; Copper [PMID 20971185]; FR900359 [PMID 37730182]; N(alpha)-methyl-L-tryptophan [PMID 31054353]; Zinc deficiency [PMID 18593933]; benzo[a]pyrene [PMID 27901495]; benzo[a]pyrene diol epoxide I [PMID 26238291]; bisphenol A [PMID 25047013, 25181051]; bisphenol F [PMID 28628672, 31601247]; butanal [PMID 26079696]; cisplatin [PMID 27594783]; cobalt dichloride [PMID 19320972]; copper(II) sulfate [PMID 19549813]; dexamethasone [PMID 28628672]; doxorubicin [PMID 29803840]; enzyme inhibitor [PMID 23301498]; fulvestrant [PMID 31601247]; indometacin [PMID 28628672]; ivermectin [PMID 32959892]; ketoconazole [PMID 36621641]; methotrexate [PMID 17400583].
WDR26 is affected by sunitinib [PMID 31533062]; tert-butyl hydroperoxide [PMID 15336504]; trichostatin A [PMID 28542535]; urethane [PMID 28818685]; valproic acid [PMID 23179753, 24935251, 25979313].
WDR26 is in a complex with AHR; RORA.